TCA cycle (ubiquinol-6)

Organism: Pseudomonas aeruginosa PAO1
Source: PAMDB

Reactions of these enzymes among the pathway's metabolites
1. Succinyl-CoA + Adenosine diphosphate + Phosphate + ADP => Adenosine triphosphate + Coenzyme A + Succinic acid; enzyme: Succinyl-CoA ligase [ADP-forming] subunit beta (sucC)

Proteins
3-isopropylmalate dehydratase large subunit (leuC, PA3121); Isocitrate dehydrogenase [NADP] (icd, PA2623); Succinyl-CoA ligase [ADP-forming] subunit beta (sucC, PA1588)

Metabolites
L-Malic acid; Adenosine diphosphate; Coenzyme A; Phosphate; NADH; D-threo-Isocitric acid; Carbon dioxide; Oxoglutaric acid; Water; NADP; NADPH; Oxalacetic acid; Hydroquinone; Ubiquinone 6; Succinic acid; Quinone; Hydrogen Ion; Adenosine triphosphate; cis-Aconitic acid; Citric acid; NAD; Ubiquinol-6; Succinyl-CoA; Fumaric acid; Acetyl-CoA